Glycerophosphates
Homo sapiens, Comparative Toxicogenomics Database, MeSH D005994

Effects on cell and tissue processes:
- [epigallocatechin gallate affects regulation of cellular metabolic process] which affects the abundance of Glycerophosphates, in HT29 Cells (PMID 32512070)
